Zur regulon
Desulfovibrio salexigens DSM 2638, RegPrecise 3

Biological process: Zinc homeostasis
Effector: Zinc ion, (Zn2+)
Regulator family: FUR
Regulator locus tag: Desal_0460
Regulog: Zur - Desulfovibrionales
Regulator type: Transcription factor
Regulation mode: repressor
Size: 2 genes in 1 operons
Method: comparative genomics reconstruction; positions are relative to the first gene's start codon

Regulated operons:
- znuC-znuB. Site: ATGAATAAAAGTTGCAT at -220 (score 5.5). Genes: znuC (Desal_1080): Zinc ABC transporter, ATP-binding protein ZnuC; znuB (Desal_1081): Zinc ABC transporter, inner membrane permease protein ZnuB.
